# fecABCDE

Organism: Escherichia coli K-12 MG1655
Source: RegulonDB 14.5
Location: 4510690-4516677, reverse strand
Promoter sequences: the transcription start is the capital letter

Genes in order:
1. fecA (b4291): ferric citrate outer membrane transporter
2. fecB (b4290): ferric citrate ABC transporter periplasmic binding protein
3. fecC (b4289): ferric citrate ABC transporter membrane subunit FecC
4. fecD (b4288): ferric citrate ABC transporter membrane subunit FecD
5. fecE (b4287): ferric citrate ABC transporter ATP binding subunit

Transcription units:
- fecA, fecB, fecC, fecD, fecE, from promoter fecAp (sigma19), start -50 from fecA, sequence tggataaacatttcaccactgtaaggaaaataattcttatttcgattgtcctttttacccTtctcgttcgactcatagctg; activated by PdhR, CRP-cyclic-AMP; repressed by HypT-[Met-oxidized], [2Fe-2S] cluster. Confirmed evidence, PMID 9148773, 32015149, 31586033, 28347827, 32576675.
